Left side:
- UDP-4-amino-4,6-dideoxy-N-acetyl-beta-L-altrosamine [UDP-4-amino-4,6-dideoxy-L-N-acetyl-β-L-altrosamine(1−)]: CHEBI:63389; formula C17H27N4O15P2, charge -1; SMILES CC(=O)N[C@H]1[C@@H](OP(=O)([O-])OP(=O)([O-])OC[C@H]2O[C@@H](n3ccc(=O)[nH]c3=O)[C@H](O)[C@@H]2O)O[C@@H](C)[C@H]([NH3+])[C@@H]1O
- 2-oxoglutarate [2-oxoglutarate(2−)]: CHEBI:16810; formula C5H4O5, charge -2; SMILES O=C([O-])CCC(=O)C(=O)[O-]
- ATP [ATP(4−)]: CHEBI:30616; formula C10H12N5O13P3, charge -4; SMILES Nc1ncnc2c1ncn2[C@@H]1O[C@H](COP(=O)([O-])OP(=O)([O-])OP(=O)([O-])[O-])[C@@H](O)[C@H]1O
Right side:
- UDP-solosamine [UDP-solosamine(3−)]: CHEBI:232305; formula C22H29N4O19P2, charge -3; SMILES CC(=O)N[C@H]1[C@@H](OP(=O)([O-])OP(=O)([O-])OC[C@H]2O[C@@H](n3ccc(=O)[nH]c3=O)[C@H](O)[C@@H]2O)O[C@@H](C)[C@H](NC(=O)CCC(=O)C(=O)[O-])[C@@H]1O
- ADP [ADP(3−)]: CHEBI:456216; formula C10H12N5O10P2, charge -3; SMILES Nc1ncnc2c1ncn2[C@@H]1O[C@H](COP(=O)([O-])OP(=O)([O-])[O-])[C@@H](O)[C@H]1O
- phosphate [hydrogenphosphate]: CHEBI:43474; formula HO4P, charge -2; SMILES O=P([O-])([O-])O
- H(+) [hydron]: CHEBI:15378; formula H, charge 1; SMILES [H+]
Reaction SMILES (left to right): CC(=O)N[C@H]1[C@@H](OP(=O)([O-])OP(=O)([O-])OC[C@H]2O[C@@H](N3C=CC(=O)NC3=O)[C@H](O)[C@@H]2O)O[C@@H](C)[C@H]([NH3+])[C@@H]1O.O=C([O-])CCC(=O)C(=O)[O-].NC1=NC=NC2=C1N=CN2[C@@H]1O[C@H](COP(=O)([O-])OP(=O)([O-])OP(=O)([O-])[O-])[C@@H](O)[C@H]1O>>CC(=O)N[C@H]1[C@@H](OP(=O)([O-])OP(=O)([O-])OC[C@H]2O[C@@H](N3C=CC(=O)NC3=O)[C@H](O)[C@@H]2O)O[C@@H](C)[C@H](NC(=O)CCC(=O)C(=O)[O-])[C@@H]1O.NC1=NC=NC2=C1N=CN2[C@@H]1O[C@H](COP(=O)([O-])OP(=O)([O-])[O-])[C@@H](O)[C@H]1O.O=P([O-])([O-])O.[H+]
Status: approved, chemically balanced.

Enzymes curated in Swiss-Prot (1 proteins, 1 organisms):
- Bacillus cereus (strain ATCC 14579 / DSM 31 / CCUG 7414 / JCM 2152 / NBRC 15305 / NCIMB 9373 / NCTC 2599 / NRRL B-3711): pyl, UDP-2-acetamido-4-amino-2,4,6-trideoxy-alpha-D-galactose--2-oxoglutarate ligase (Q814Z5; experimental; PMID:25368324)

Literature: PMID:25368324

These participants make up RHEA:82783: UDP-4-amino-4,6-dideoxy-N-acetyl-beta-L-altrosamine + 2-oxoglutarate + ATP = UDP-solosamine + ADP + phosphate + H(+)
Cross-references: MetaCyc RXN-18325
